MNXR171139: reaction in the MetaNetX namespace

Reaction: formate (MNXM39) + (16S)-deshydroxymethyl-stemmadenine (MNXM746791) = 17-dehydrostemmadenine (MNXM746788) + H2O (WATER)
Mass and charge balanced.
Compounds:
- formate (MNXM39; chebi:15740), CHO2, charge -1, SMILES [H]C(=O)[O-]
- (16S)-deshydroxymethyl-stemmadenine (MNXM746791; chebi:142671), C20H25N2O2, charge 1, SMILES C/C=C1/C[NH+]2CCC3=C(NC4=C3C=CC=C4)[C@@H](C(=O)OC)[C@H]1CC2
- 17-dehydrostemmadenine (MNXM746788; chebi:142667), C21H24N2O3, charge 0, SMILES C/C=C1/CN2CCC3=C(NC4=C3C=CC=C4)[C@@](C=O)(C(=O)OC)[C@H]1CC2
- H2O (WATER; mnx:WATER), H2O, charge 0, SMILES [H]O[H]

The same reaction in each source database:
- Rhea 58556: 17-dehydrostemmadenine + H2O = (16S)-deshydroxymethyl-stemmadenine + formate
